# protein-L-histidine N-pros-methyltransferase
KEGG ortholog K28080
Symbol: METTL9
EC: 2.1.1.-

Genes in model organisms:
- Homo sapiens (human): METTL9
- Drosophila melanogaster (fruit fly): CG5339
